C1y-C1z:*-O1a:C1x+C8y+O2x-C1x+C8y+O2x
KEGG reaction class RC03523 (atom-type changes at the reaction centre, the different atoms and the matched atoms)

## Substrate-product pairs
* Flavanone / 2-Hydroxyflavanone

## Reactions
* Flavanone + [Reduced NADPH---hemoprotein reductase] + Oxygen <=> 2-Hydroxyflavanone + [Oxidized NADPH---hemoprotein reductase] + H2O (R12218)
